# Tumor necrosis factor receptor 1 signaling complex

Organism: Homo sapiens

## Subunits
Baculoviral IAP repeat-containing protein 2 (BIRC2, UniProt Q13490), EC 6.3.2.-. Multi-functional protein which regulates not only caspases and apoptosis, but also modulates inflammatory signaling and immunity, mitogenic kinase signaling, and cell proliferation, as well as cell invasion and metastasis. Acts as an E3 ubiquitin-protein ligase regulating NF-kappa-B signaling and regulates both canonical and non-canonical NF-kappa-B signaling by acting in opposite directions: acts as a positive regulator of the canonical pathway and suppresses constitutive activation of non-canonical NF-kappa-B signaling. The target proteins for its E3 ubiquitin-protein ligase activity include: RIPK1, RIPK2, RIPK3, RIPK4, CASP3, CASP7, CASP8, TRAF2, DIABLO/SMAC, MAP3K14/NIK, MAP3K5/ASK1, IKBKG/NEMO, IKBKE and MXD1/MAD1. Can also function as an E3 ubiquitin-protein ligase of the NEDD8 conjugation pathway, targeting effector caspases for neddylation and inactivation. Acts as an important regulator of innate immune signaling via regulation of Toll-like receptors (TLRs), Nodlike receptors (NLRs) and RIG-I like receptors (RLRs), collectively referred to as pattern recognition receptors (PRRs). Protects cells from spontaneous formation of the ripoptosome, a large multi-protein complex that has the capability to kill cancer cells in a caspase-dependent and caspase-independent manner. Suppresses ripoptosome formation by ubiquitinating RIPK1 and CASP8. Can stimulate the transcriptional activity of E2F1. Plays a role in the modulation of the cell cycle.
Tumor necrosis factor receptor superfamily member 1A (TNFRSF1A, UniProt P19438). Receptor for TNFSF2/TNF-alpha and homotrimeric TNFSF1/lymphotoxin-alpha. The adapter molecule FADD recruits caspase-8 to the activated receptor. The resulting death-inducing signaling complex (DISC) performs caspase-8 proteolytic activation which initiates the subsequent cascade of caspases (aspartate-specific cysteine proteases) mediating apoptosis. Contributes to the induction of non-cytocidal TNF effects including anti-viral state and activation of the acid sphingomyelinase.
Tumor necrosis factor receptor type 1-associated DEATH domain protein (TRADD, UniProt Q15628). The nuclear form acts as a tumor suppressor by preventing ubiquitination and degradation of isoform p19ARF/ARF of CDKN2A by TRIP12: acts by interacting with TRIP12, leading to disrupt interaction between TRIP12 and isoform p19ARF/ARF of CDKN2A (By similarity). Adapter molecule for TNFRSF1A/TNFR1 that specifically associates with the cytoplasmic domain of activated TNFRSF1A/TNFR1 mediating its interaction with FADD. Overexpression of TRADD leads to two major TNF-induced responses, apoptosis and activation of NF-kappa-B.
TNF receptor-associated factor 2 (TRAF2, UniProt Q12933), EC 6.3.2.-. Regulates activation of NF-kappa-B and JNK and plays a central role in the regulation of cell survival and apoptosis. Required for normal antibody isotype switching from IgM to IgG. Has E3 ubiquitin-protein ligase activity and promotes 'Lys-63'-linked ubiquitination of target proteins, such as BIRC3, RIPK1 and TICAM1. Is an essential constituent of several E3 ubiquitin-protein ligase complexes, where it promotes the ubiquitination of target proteins by bringing them into contact with other E3 ubiquitin ligases. Regulates BIRC2 and BIRC3 protein levels by inhibiting their autoubiquitination and subsequent degradation; this does not depend on the TRAF2 RING-type zinc finger domain. Plays a role in mediating activation of NF-kappa-B by EIF2AK2/PKR. In complex with BIRC2 or BIRC3, promotes ubiquitination of IKBKE.

## Regulation
Tumor necrosis factor activates (+) Tumor necrosis factor receptor 1 signaling complex